Relations of Homo sapiens DPY19L1P2 in Comparative Toxicogenomics Database, through Pathway Commons

DPY19L1P2 is affected by N(alpha)-methyl-L-tryptophan [PMID 31054353].